ATP5MG (ATP synthase, H+ transporting, mitochondrial Fo complex, subunit G)
Signalling relations curated in SPIKE. Organism: Homo sapiens.

Member of: ATPase CF(0) (complex)
Interacts with: PHLDA3 (Y2H) [PMID 17145710, 17353931]; TSC22D1 (Y2H) [PMID 17145710]; HLA-B (Y2H) [PMID 17145710]; SAP18 (Y2H) [PMID 17145710, 17353931]; EPB41 (Y2H) [PMID 17145710]; MAGEC1 (Y2H) [PMID 17145710]